Left side:
- 9,10-epoxyoctadecanoate: CHEBI:85195; formula C18H33O3, charge -1; SMILES CCCCCCCCC1OC1CCCCCCCC(=O)[O-]
- reduced [NADPH--hemoprotein reductase]: GENERIC:11964; reactive part FMNH2 (CHEBI:57618)
- O2 [dioxygen]: CHEBI:15379; formula O2, charge 0; SMILES O=O
Right side:
- 18-hydroxy-9,10-epoxy-octadecanoate [9,10-epoxy-18-hydroxyoctadecanoate]: CHEBI:137457; formula C18H33O4, charge -1; SMILES O=C([O-])CCCCCCCC1OC1CCCCCCCCO
- oxidized [NADPH--hemoprotein reductase]: GENERIC:11965; reactive part FMN (CHEBI:58210)
- H2O [water]: CHEBI:15377; formula H2O, charge 0; SMILES O
- H(+) [hydron]: CHEBI:15378; formula H, charge 1; SMILES [H+]
Reaction SMILES (left to right): CCCCCCCCC1OC1CCCCCCCC(=O)[O-].CC1=C(C)C=C2C(=C1)NC1=C(NC(=O)NC1=O)N2C[C@H](O)[C@H](O)[C@H](O)COP(=O)([O-])[O-].O=O>>O=C([O-])CCCCCCCC1OC1CCCCCCCCO.CC1=C(C)C=C2C(=C1)/N=C1/C(=O)[N-]C(=O)N=C1N2C[C@H](O)[C@H](O)[C@H](O)COP(=O)([O-])[O-].[H]O[H].[H+]
Status: approved, chemically balanced.

Enzymes curated in Swiss-Prot (1 proteins, 1 organisms):
- Homo sapiens (Human): CYP4F3, Cytochrome P450 4F3 (Q08477; physiological direction left-to-right; experimental; PMID:15145985)

Literature: PMID:15145985

These participants make up RHEA:53560: 9,10-epoxyoctadecanoate + reduced [NADPH--hemoprotein reductase] + O2 = 18-hydroxy-9,10-epoxy-octadecanoate + oxidized [NADPH--hemoprotein reductase] + H2O + H(+)
General form of 2 reaction(s):
- (9S,10R)-epoxy-octadecanoate + reduced [NADPH--hemoprotein reductase] + O2 = 18-hydroxy-(9S,10R)-epoxy-octadecanoate + oxidized [NADPH--hemoprotein reductase] + H2O + H(+) (RHEA:53552)
- (9R,10S)-epoxy-octadecanoate + reduced [NADPH--hemoprotein reductase] + O2 = 18-hydroxy-(9R,10S)-epoxy-octadecanoate + oxidized [NADPH--hemoprotein reductase] + H2O + H(+) (RHEA:53556)
